Enzyme: Deleted entry
EC 3.2.1.69
Class: Hydrolases > Glycosylases > Glycosidases, i.e. enzymes that hydrolyse O- and S-glycosyl compounds

## Comment
- Deleted entry: amylopectin 6-glucanohydrolase. Now included with EC 3.2.1.41 pullulanase

## History
- EC 3.2.1.69 created 1972, deleted 1976
